iECSP_1301: Cofactor and Prosthetic Group Biosynthesis (part 1 of 2)
Organism: Escherichia coli O157:H7 str. TW14359
228 reactions and 180 genes.

- Chorismate + L-Glutamine => 4-amino-4-deoxychorismate + L-Glutamate in the cytosol. 4-amino-4-deoxychorismate synthase (EC 2.6.1.85), encoded by pabA [ECSP_4318] and pabB [ECSP_2385].
- 4-amino-4-deoxychorismate => 4-Aminobenzoate + H+ + Pyruvate in the cytosol. 4-aminobenzoate synthase (EC 4.1.3.38), encoded by pabC [ECSP_1397].
- 4-Aminobenzoate + 6-hydroxymethyl-dihydropterin pyrophosphate => Dihydropteroate + Diphosphate in the cytosol. Dihydropteroate synthase (EC 2.5.1.15), encoded by folP [ECSP_4152].
- ATP + Dihydropteroate + L-Glutamate => ADP + 7,8-Dihydrofolate + H+ + Phosphate in the cytosol. Dihydrofolate synthase (EC 6.3.2.12, 6.3.2.17), encoded by folC [ECSP_3190].
- 7,8-Dihydrofolate + H+ + NADPH <=> NADP+ + 5,6,7,8-Tetrahydrofolate in the cytosol. Dihydrofolate reductase (EC 1.5.1.3), encoded by folM [ECSP_2170] or folA [ECSP_0051].
- Glyceraldehyde 3-phosphate + H+ + Pyruvate => CO2 + 1-deoxy-D-xylulose 5-phosphate in the cytosol. 1-deoxy-D-xylulose 5-phosphate synthase (EC 2.2.1.7), encoded by dxs [ECSP_0488].
- 1-deoxy-D-xylulose 5-phosphate + H+ + NADPH => 2-C-methyl-D-erythritol 4-phosphate + NADP+ in the cytosol. 1-deoxy-D-xylulose reductoisomerase (EC 1.1.1.267), encoded by dxr [ECSP_0172].
- 2-C-methyl-D-erythritol 4-phosphate + CTP + H+ => 4-(cytidine 5'-diphospho)-2-C-methyl-D-erythritol + Diphosphate in the cytosol. 2-C-methyl-D-erythritol 4-phosphate cytidylyltransferase (EC 2.7.7.60), encoded by ispD [ECSP_3695].
- 4-(cytidine 5'-diphospho)-2-C-methyl-D-erythritol + ATP => 2-phospho-4-(cytidine 5'-diphospho)-2-C-methyl-D-erythritol + ADP + H+ in the cytosol. 4-(cytidine 5'-diphospho)-2-C-methyl-D-erythritol kinase (EC 2.7.1.148), encoded by ispE [ECSP_1598].
- 2-phospho-4-(cytidine 5'-diphospho)-2-C-methyl-D-erythritol => 2-C-methyl-D-erythritol 2,4-cyclodiphosphate + CMP in the cytosol. 2-C-methyl-D-erythritol 2,4-cyclodiphosphate synthase (EC 4.6.1.12), encoded by ispF [ECSP_3694].
- 2-C-methyl-D-erythritol 2,4-cyclodiphosphate + 2 Flavodoxin reduced + H+ => 2 Flavodoxin semi oxidized + 1-hydroxy-2-methyl-2-(E)-butenyl 4-diphosphate + H2O in the cytosol. 2C-methyl-D-erythritol 2,4 cyclodiphosphate dehydratase, encoded by (fldB [ECSP_3863] and ispG [ECSP_3455]) or (fldA [ECSP_0732] and ispG [ECSP_3455]).
- 1-hydroxy-2-methyl-2-(E)-butenyl 4-diphosphate + H+ + NADH => Dimethylallyl diphosphate + H2O + NAD+ in the cytosol. 1-hydroxy-2-methyl-2-(E)-butenyl 4-diphosphate reductase (dmpp) (EC 1.17.1.2), encoded by ispH [ECSP_0030].
- Dimethylallyl diphosphate + Isopentenyl diphosphate => Geranyl diphosphate + Diphosphate in the cytosol. Dimethylallyltranstransferase (EC 2.5.1.1), encoded by ispA [ECSP_0489].
- Geranyl diphosphate + Isopentenyl diphosphate => Farnesyl diphosphate + Diphosphate in the cytosol. Geranyltranstransferase (EC 2.5.1.10), encoded by ispA [ECSP_0489].
- Farnesyl diphosphate + H2O + Protoheme => Heme O + Diphosphate in the cytosol. Heme O synthase (EC 2.5.1.-), encoded by cyoE [ECSP_0496].
- Farnesyl diphosphate + 5 Isopentenyl diphosphate => All-trans-Octaprenyl diphosphate + 5 Diphosphate in the cytosol. Octaprenyl pyrophosphate synthase (EC 2.5.1.90), encoded by ispB [ECSP_4162].
- 1,4-Dihydroxy-2-naphthoate + H+ + All-trans-Octaprenyl diphosphate => 2-Demethylmenaquinol 8 + CO2 + Diphosphate in the cytosol. 1,4-dihydroxy-2-naphthoate octaprenyltransferase (EC 2.5.1.74), encoded by menA [ECSP_4995].
- 2-Demethylmenaquinol 8 + S-Adenosyl-L-methionine => S-Adenosyl-L-homocysteine + H+ + Menaquinol 8 in the cytosol. S-adenosylmethione:2-demthylmenaquinole methyltransferase (menaquinone 8) (EC 2.1.1.163), encoded by ubiE [ECSP_4888].
- 4-Hydroxybenzoate + All-trans-Octaprenyl diphosphate => 3-Octaprenyl-4-hydroxybenzoate + Diphosphate in the cytosol. Hydroxybenzoate octaprenyltransferase (EC 2.5.1.39), encoded by ubiA [ECSP_5118].
- 3-Octaprenyl-4-hydroxybenzoate + H+ => 2-Octaprenylphenol + CO2 in the cytosol. Octaprenyl-hydroxybenzoate decarboxylase (EC 4.1.1.98), encoded by ubiD [ECSP_4896] and ubiX [ECSP_3186].
- 2-Octaprenylphenol + 0.5 O2 => 2-Octaprenyl-6-hydroxyphenol in the cytosol. 2-Octaprenylphenol hydroxylase, encoded by ubiB [ECSP_4890].
- 2-Octaprenyl-6-hydroxyphenol + S-Adenosyl-L-methionine => 2-Octaprenyl-6-methoxyphenol + S-Adenosyl-L-homocysteine + H+ in the cytosol. 2-octaprenyl-6-hydroxyphenol methylase (EC 2.1.1.222), encoded by ubiG [ECSP_3105].
- 2-Octaprenyl-6-methoxyphenol + 0.5 O2 => 2-Octaprenyl-6-methoxy-1,4-benzoquinol in the cytosol. 2-octaprenyl-6-methoxyphenol hydroxylase, encoded by ubiH [ECSP_3874].
- 2-Octaprenyl-6-methoxy-1,4-benzoquinol + S-Adenosyl-L-methionine => 2-Octaprenyl-3-methyl-6-methoxy- 1,4-benzoquinol + S-Adenosyl-L-homocysteine + H+ in the cytosol. 2-Octaprenyl-6-methoxy-benzoquinol methylase (EC 2.1.1.201), encoded by ubiE [ECSP_4888].
- 2-Octaprenyl-3-methyl-6-methoxy- 1,4-benzoquinol + 0.5 O2 => 2-Octaprenyl-3-methyl-5-hydroxy-6-methoxy-1,4-benzoquinol in the cytosol. 2-Octaprenyl-3-methyl-6-methoxy-1,4-benzoquinol hydroxylase, encoded by ubiF [ECSP_0713].
- 2-Octaprenyl-3-methyl-5-hydroxy-6-methoxy-1,4-benzoquinol + S-Adenosyl-L-methionine => S-Adenosyl-L-homocysteine + H+ + Ubiquinol-8 in the cytosol. 3-Dimethylubiquinonol 3-methyltransferase (EC 2.1.1.64), encoded by ubiG [ECSP_3105].
- 2-Octaprenyl-3-methyl-6-methoxy- 1,4-benzoquinol + 2 ATP + 3 H2O + NAD+ => 2-Octaprenyl-3-methyl-5-hydroxy-6-methoxy-1,4-benzoquinol + 2 ADP + 3 H+ + NADH + 2 Phosphate in the cytosol. 2-Octaprenyl-3-methyl-6-methoxy-1,4-benzoquinol hydroxylase (anaerobic), no gene assigned.
- 2-Octaprenyl-6-methoxyphenol + 2 ATP + 3 H2O + NAD+ => 2-Octaprenyl-6-methoxy-1,4-benzoquinol + 2 ADP + 3 H+ + NADH + 2 Phosphate in the cytosol. 2-octaprenyl-6-methoxyphenol hydroxylase (anaerobic), no gene assigned.
- 2-Octaprenylphenol + 2 ATP + 3 H2O + NAD+ => 2-Octaprenyl-6-hydroxyphenol + 2 ADP + 3 H+ + NADH + 2 Phosphate in the cytosol. 2-Octaprenylphenol hydroxylase (anaerobic), no gene assigned.
- Farnesyl diphosphate + 8 Isopentenyl diphosphate => 8 Diphosphate + Undecaprenyl diphosphate in the cytosol. Undecaprenyl diphosphate synthase (EC 2.5.1.31), encoded by ispU [ECSP_0173].
- Isopentenyl diphosphate <=> Dimethylallyl diphosphate in the cytosol. Isopentenyl-diphosphate D-isomerase (EC 5.3.3.2), encoded by idi [ECSP_3858].
- 1-hydroxy-2-methyl-2-(E)-butenyl 4-diphosphate + H+ + NADH => H2O + Isopentenyl diphosphate + NAD+ in the cytosol. 1-hydroxy-2-methyl-2-(E)-butenyl 4-diphosphate reductase (ipdp) (EC 1.17.1.2), encoded by ispH [ECSP_0030].
- 2-C-methyl-D-erythritol 2,4-cyclodiphosphate + NADH => 1-hydroxy-2-methyl-2-(E)-butenyl 4-diphosphate + H2O + NAD+ in the cytosol. 2C-methyl-D-erythritol 2,4 cyclodiphosphate dehydratase, encoded by ispG [ECSP_3455].
- 1-deoxy-D-xylulose 5-phosphate + NAD+ + O-Phospho-4-hydroxy-L-threonine => CO2 + 2 H2O + H+ + NADH + Pyridoxine 5'-phosphate + Phosphate in the cytosol. Pyridoxine 5'-phosphate synthase, encoded by pdxA [ECSP_0057] and pdxJ [ECSP_3509].
- NAD+ + Pyridoxine 5'-phosphate => H+ + NADH + Pyridoxal 5'-phosphate in the cytosol. Pyridoxine 5'-phosphate oxidase (anaerboic, no gene assigned.
- D-Alanine + Pyridoxal 5'-phosphate => Pyridoxamine 5'-phosphate + Pyruvate in the cytosol. D-alanine transaminase, encoded by glyA [ECSP_3495] or ltaE [ECSP_0975].
- H2O + Pyridoxamine 5'-phosphate => Phosphate + Pyridoxamine in the cytosol. Hypothetical enyme (EC 3.1.3.74), no gene assigned.
- ATP + Pyridoxamine => ADP + H+ + Pyridoxamine 5'-phosphate in the cytosol. Pyridoxamine kinase (EC 2.7.1.35), encoded by pdxK [ECSP_3366].
- H2O + O2 + Pyridoxamine 5'-phosphate => Hydrogen peroxide + Ammonium + Pyridoxal 5'-phosphate in the cytosol. Pyridoxamine 5'-phosphate oxidase (EC 1.4.3.5), encoded by pdxH [ECSP_2203].
- L-Alanine + Pyridoxal 5'-phosphate => Pyridoxamine 5'-phosphate + Pyruvate in the cytosol. Alanine transaminase, encoded by ltaE [ECSP_0975] or glyA [ECSP_3495].
- H2O + Pyridoxal 5'-phosphate => Phosphate + Pyridoxal in the cytosol. Pyridoxal 5-phosphate phosphatase (EC 3.1.3.74), encoded by cof [ECSP_0514] or yigL [ECSP_4881] or ybhA [ECSP_0819].
- ATP + Pyridoxal => ADP + H+ + Pyridoxal 5'-phosphate in the cytosol. Pyridoxal kinase (EC 2.7.1.35), encoded by pdxY [ECSP_2201] or pdxK [ECSP_3366].
- O2 + Pyridoxine 5'-phosphate => Hydrogen peroxide + Pyridoxal 5'-phosphate in the cytosol. Pyridoxine 5'-phosphate oxidase (EC 1.4.3.5), encoded by pdxH [ECSP_2203].
- H2O + Pyridoxine 5'-phosphate => Phosphate + Pyridoxine in the cytosol. Pyridoxine 5-phosphate phosphatase (EC 3.1.3.74), encoded by ybhA [ECSP_0819].
- ATP + Pyridoxine => ADP + H+ + Pyridoxine 5'-phosphate in the cytosol. Pyridoxine kinase (EC 2.7.1.35), encoded by pdxK [ECSP_3366].
- ATP + Dehydroglycine + 1-deoxy-D-xylulose 5-phosphate + H+ + IscS with bound sulfur + NADPH => 4-Methyl-5-(2-phosphoethyl)-thiazole + AMP + CO2 + 2 H2O + IscS sulfur acceptor protein + NADP+ + Diphosphate in the cytosol. Thiazole phosphate synthesis, encoded by iscS [ECSP_3474] and thiF [ECSP_5062] and thiH [ECSP_5060] and thiI [ECSP_0491] and thiS.
- 2-Methyl-4-amino-5-hydroxymethylpyrimidine diphosphate + 4-Methyl-5-(2-phosphoethyl)-thiazole + H+ => Diphosphate + Thiamin monophosphate in the cytosol. Thiamine-phosphate diphosphorylase (EC 2.5.1.3), encoded by thiE [ECSP_5063].
- ATP + Thiamin monophosphate => ADP + Thiamine diphosphate in the cytosol. Thiamine-phosphate kinase (EC 2.7.4.16), encoded by thiL [ECSP_0484].
- H2O + Thiamine diphosphate => H+ + Phosphate + Thiamin monophosphate in the cytosol. Thiamin pyrophosphatase (EC 3.6.1.-, 3.6.1.15), encoded by nudJ [ECSP_1514].
- ADP + H+ + Thiamine diphosphate => Adenosine thiamine triphosphate + Phosphate in the cytosol. ThDP adenylyl transferase (EC 2.7.7), no gene assigned.
- L-Cysteine + IscS sulfur acceptor protein => L-Alanine + IscS with bound sulfur in the cytosol. ISC Cysteine desulfuration, encoded by iscS [ECSP_3474].
- L-Alanine + Pimeloyl-[acyl-carrier protein] => 8-Amino-7-oxononanoate + Acyl carrier protein + CO2 in the cytosol. 8-amino-7-oxononanoate synthase (EC 2.3.1.47), encoded by bioF [ECSP_0872].
- 8-Amino-7-oxononanoate + S-Adenosyl-L-methionine <=> S-Adenosyl-4-methylthio-2-oxobutanoate + 7,8-Diaminononanoate in the cytosol. Adenosylmethionine-8-amino-7-oxononanoate transaminase (EC 2.6.1.62), encoded by bioA [ECSP_0870].
- ATP + CO2 + 7,8-Diaminononanoate => ADP + Dethiobiotin + 3 H+ + Phosphate in the cytosol. Dethiobiotin synthase (EC 6.3.3.3), encoded by bioD [ECSP_0874].
- [2Fe-2S] iron-sulfur cluster + S-Adenosyl-L-methionine + Dethiobiotin => [2Fe-1S] desulfurated iron-sulfur cluster + Biotin + 5'-Deoxyadenosine + H+ + L-Methionine in the cytosol. Biotin synthase, encoded by bioB [ECSP_0871].
- [2Fe-1S] desulfurated iron-sulfur cluster + IscS with bound sulfur + IscU scaffold protein => 4 H+ + IscS sulfur acceptor protein + IscU with bound [2Fe-2S] cluster in the cytosol. ISC [2Fe-2S] regeneration, encoded by iscS [ECSP_3474] and iscU [ECSP_3473].
- FADH2 + 2 Fe2+ + 2 IscS with bound sulfur + IscU with bound [2Fe-2S] cluster => FAD + 6 H+ + 2 IscS sulfur acceptor protein + IscU with two bound [2Fe-2S] clusters in the cytosol. ISC [2Fe-2S] Synthesis II, encoded by cyaY [ECSP_4859] and iscS [ECSP_3474] and iscU [ECSP_3473].
- FADH2 + 2 H+ + IscU with two bound [2Fe-2S] clusters => FAD + IscU with bound [4Fe-4S] cluster in the cytosol. ISC [4Fe-4S] Reduction, encoded by iscU [ECSP_3473].
- 4 H+ + IscU with bound [4Fe-4S] cluster => [4Fe-4S] iron-sulfur cluster + IscU scaffold protein in the cytosol. ISC [4Fe-4S] Transfer, encoded by iscA [ECSP_3472] and iscU [ECSP_3473].
- 2 [4Fe-4S] iron-sulfur cluster + Hydrogen peroxide + 2 H+ => 2 [3Fe-4S] damaged iron-sulfur cluster + 2 Iron (Fe3+) + 2 H2O in the cytosol. Iron-sulfur cluster damage (peroxide, spontaneous), spontaneous (no gene).
- [3Fe-4S] damaged iron-sulfur cluster + Fe2+ => [4Fe-4S] iron-sulfur cluster in the cytosol. Iron-sulfur cluster repair, encoded by ytfE [ECSP_5311].
- 2 [4Fe-4S] iron-sulfur cluster + 2 H+ + 2 Nitric oxide => 2 [3Fe-4S] damaged iron-sulfur cluster + 2 Iron (Fe3+) + H2O + Nitrous oxide in the cytosol. Iron-sulfur cluster damage (nitrous oxide, spontaneous), spontaneous (no gene).
- FADH2 + 2 Iron (Fe3+) => FAD + 2 Fe2+ + 2 H+ in the cytosol. Fe(III) reduction, encoded by fre [ECSP_4897].
- Fe2+ + Protoporphyrin => 2 H+ + Protoheme in the cytosol. Ferrochelatase (EC 4.99.1.1), encoded by hemH [ECSP_0542].
- FADH2 + 2 Fe2+ + 2 IscS with bound sulfur + IscU scaffold protein => FAD + 6 H+ + 2 IscS sulfur acceptor protein + IscU with bound [2Fe-2S] cluster in the cytosol. ISC [2Fe-2S] Synthesis, encoded by cyaY [ECSP_4859] and iscS [ECSP_3474] and iscU [ECSP_3473].
- 4 H+ + IscU with bound [2Fe-2S] cluster => [2Fe-2S] iron-sulfur cluster + IscU scaffold protein in the cytosol. ISC [2Fe-2S] Transfer, encoded by iscA [ECSP_3472] and iscU [ECSP_3473].
- ATP + FADH2 + 2 Fe2+ + H2O + SufBCD scaffold complex + 2 SufSE with bound sulfur => ADP + FAD + 7 H+ + Phosphate + SufBCD with bound [2Fe-2S] cluster + 2 SufSE sulfur acceptor complex in the cytosol. SUF [2Fe-2S] Synthesis, encoded by cyaY [ECSP_4859] and sufB [ECSP_2250] and sufC [ECSP_2249] and sufD [ECSP_2248] and sufE [ECSP_2246] and sufS [ECSP_2247].
- ATP + FADH2 + 2 Fe2+ + H2O + SufBCD with bound [2Fe-2S] cluster + 2 SufSE with bound sulfur => ADP + FAD + 7 H+ + Phosphate + SufBCD with two bound [2Fe-2S] clusters + 2 SufSE sulfur acceptor complex in the cytosol. SUF [2Fe-2S] Synthesis II, encoded by cyaY [ECSP_4859] and sufB [ECSP_2250] and sufC [ECSP_2249] and sufD [ECSP_2248] and sufE [ECSP_2246] and sufS [ECSP_2247].
- FADH2 + 2 H+ + SufBCD with two bound [2Fe-2S] clusters => FAD + SufBCD with bound [4Fe-4S] cluster in the cytosol. SUF [4Fe-4S] Reduction, encoded by sufB [ECSP_2250] and sufC [ECSP_2249] and sufD [ECSP_2248].
- 4 H+ + SufBCD with bound [4Fe-4S] cluster => [4Fe-4S] iron-sulfur cluster + SufBCD scaffold complex in the cytosol. SUF [4Fe-4S] Transfer, encoded by sufA [ECSP_2251] and sufB [ECSP_2250] and sufC [ECSP_2249] and sufD [ECSP_2248].
- [4Fe-4S] iron-sulfur cluster + 2 S-Adenosyl-L-methionine + H+ + NAD+ + Octanoate (protein bound) => [2Fe-2S] iron-sulfur cluster + 2 5'-Deoxyadenosine + 2 Fe2+ + Lipoate (protein bound) + 2 L-Methionine + NADH in the cytosol. Lipoate synthase, encoded by lipA [ECSP_0681].
- 5'-Deoxyadenosine + H2O => 5'-deoxyribose + Adenine in the cytosol. 5'-deoxyadenosine nuclosidase, encoded by pfs [ECSP_0160].
- Fe2+ + Sirohydrochlorin => 3 H+ + Siroheme in the cytosol. Sirohydrochlorin ferrochelatase (EC 4.99.1.4), encoded by cysG [ECSP_4326].
- [2Fe-1S] desulfurated iron-sulfur cluster + ATP + H2O + SufBCD scaffold complex + SufSE with bound sulfur => ADP + 5 H+ + Phosphate + SufBCD with bound [2Fe-2S] cluster + SufSE sulfur acceptor complex in the cytosol. SUF [2Fe-2S] regeneration, encoded by sufB [ECSP_2250] and sufC [ECSP_2249] and sufD [ECSP_2248] and sufE [ECSP_2246] and sufS [ECSP_2247].
- 4 H+ + SufBCD with bound [2Fe-2S] cluster => [2Fe-2S] iron-sulfur cluster + SufBCD scaffold complex in the cytosol. SUF [2Fe-2S] Transfer, encoded by sufA [ECSP_2251] and sufB [ECSP_2250] and sufC [ECSP_2249] and sufD [ECSP_2248].
- L-Cysteine + SufSE sulfur acceptor complex => L-Alanine + SufSE with bound sulfur in the cytosol. SUF Cysteine desulfuration, encoded by sufE [ECSP_2246] and sufS [ECSP_2247].
- IscS with bound sulfur + MoaD Protein with bound AMP + NADH => AMP + IscS sulfur acceptor protein + MoaD Protein with thiocarboxylate + NAD+ in the cytosol. MoaD sulfuration (nadh, assumed), encoded by iscS [ECSP_3474] and moaD [ECSP_0880].
- Cyclic pyranopterin monophosphate + Copper + 2 MoaD Protein with thiocarboxylate => 5 H+ + 2 MoaD Protein with carboxylate + Molybdopterin in the cytosol. Molybdopterin synthase, encoded by moaD [ECSP_0880] and moaE [ECSP_0881].
- ATP + H+ + MoaD Protein with carboxylate => MoaD Protein with bound AMP + Diphosphate in the cytosol. Molybdopterin synthase sulfurylase, encoded by moeB [ECSP_0924].
- ATP + H+ + Molybdopterin => Adenylated molybdopterin + Diphosphate in the cytosol. Molybdopterin adenylyltransferase (EC 2.7.7.75), encoded by mog [ECSP_0009].
- Molybdenum cofactor + Adenylated molybdopterin => AMP + Bis-molybdenum cofactor + Copper in the cytosol. Bis-molybdenum cofactor synthase, encoded by moeA [ECSP_0925].
- Bis-molybdenum cofactor + GTP + H+ => Bis-molybdopterin mono-guanine dinucleotide + Diphosphate in the cytosol. Bis-molybdopterin guanine dinucleotide synthase (single GDP), encoded by mobA [ECSP_4910] or (mobA [ECSP_4910] and mobB [ECSP_4909]).
- Bis-molybdopterin mono-guanine dinucleotide + GTP + H+ => Bis-molybdopterin guanine dinucleotide + Diphosphate in the cytosol. Bis-molybdopterin guanine dinucleotide synthase, encoded by mobA [ECSP_4910] or (mobA [ECSP_4910] and mobB [ECSP_4909]).
- Adenylated molybdopterin + Tungsten binding cofactor => AMP + Tungsten bispterin cofactor + Copper in the cytosol. Tungsten bispterin cofactor synthase, encoded by moeA [ECSP_0925].
- Tungsten bispterin cofactor + GTP + H+ => Tungsten bispterin cofactor mono-guanine dinucleotide + Diphosphate in the cytosol. Tungsten bispterin guanine dinucleotide synthase (single GDP), encoded by mobA [ECSP_4910] or (mobA [ECSP_4910] and mobB [ECSP_4909]).
- Tungsten bispterin cofactor mono-guanine dinucleotide + GTP + H+ => Tungsten bispterin cofactor guanine dinucleotide + Diphosphate in the cytosol. Tungsten bispterin guanine dinucleotide synthase, encoded by mobA [ECSP_4910] or (mobA [ECSP_4910] and mobB [ECSP_4909]).
- 2 H+ + Molybdate + Adenylated molybdopterin => AMP + Copper + H2O + Molybdenum cofactor in the cytosol. Molybdenum cofactor synthase, encoded by moeA [ECSP_0925].
- CTP + H+ + Molybdenum cofactor => Molybdopterin cytosine dinucleotide + Diphosphate in the cytosol. Molybdopterin cytidine dinucleotide synthase, encoded by ygfJ [ECSP_3847].
- GTP + H+ + Molybdenum cofactor => Molybdopterin guanine dinucleotide + Diphosphate in the cytosol. Molybdopterin guanine dinucleotide synthase, encoded by mobA [ECSP_4910] or (mobA [ECSP_4910] and mobB [ECSP_4909]).
- 2 H+ + Adenylated molybdopterin + Tungstate => AMP + Copper + H2O + Tungsten binding cofactor in the cytosol. Tungsten pterin cofactor synthase, encoded by moeA [ECSP_0925].
- ATP + L-Cysteine + 1-deoxy-D-xylulose 5-phosphate + L-Tyrosine => 4-Hydroxy-benzyl alcohol + 4-Methyl-5-(2-phosphoethyl)-thiazole + L-Alanine + AMP + CO2 + H2O + H+ + Diphosphate in the cytosol. Thiazole phosphate synthesis, encoded by iscS [ECSP_3474] and thiF [ECSP_5062] and (thiH [ECSP_5060] and thiG [ECSP_5061]) and thiI [ECSP_0491] and thiS.
- ATP + L-Glutamate + TRNA (Glu) => AMP + L-Glutamyl-tRNA(Glu) + Diphosphate in the cytosol. Glutamyl-tRNA synthetase (EC 6.1.1.17, 6.1.1.24), encoded by gltX [ECSP_3350].
- L-Glutamyl-tRNA(Glu) + H+ + NADPH => L-Glutamate 1-semialdehyde + NADP+ + TRNA (Glu) in the cytosol. Glutamyl-tRNA reductase (EC 1.2.1.70), encoded by hemA [ECSP_1600].
- L-Glutamate 1-semialdehyde <=> 5-Amino-4-oxopentanoate in the cytosol. Glutamate-1-semialdehyde aminotransferase (EC 5.4.3.8), encoded by hemL [ECSP_0155].
- 2 5-Amino-4-oxopentanoate => 2 H2O + H+ + Porphobilinogen in the cytosol. Porphobilinogen synthase (EC 4.2.1.24), encoded by hemB [ECSP_0432].
- H2O + 4 Porphobilinogen => Hydroxymethylbilane + 4 Ammonium in the cytosol. Hydroxymethylbilane synthase (EC 2.5.1.61, 4.3.1.8), encoded by hemC [ECSP_4857].
- Hydroxymethylbilane => H2O + Uroporphyrinogen III in the cytosol. Uroporphyrinogen-III synthase (EC 4.2.1.75), encoded by hemD [ECSP_4856].
- 2 S-Adenosyl-L-methionine + Uroporphyrinogen III => 2 S-Adenosyl-L-homocysteine + Dihydrosirohydrochlorin + H+ in the cytosol. Uroporphyrinogen methyltransferase (EC 2.1.1.107), encoded by hemX [ECSP_4855] or cysG [ECSP_4326].
- Dihydrosirohydrochlorin + NAD+ => H+ + NADH + Sirohydrochlorin in the cytosol. Sirohydrochlorin dehydrogenase (NAD) (EC 1.3.1.76), encoded by cysG [ECSP_4326].
- Co2+ + Dihydrosirohydrochlorin => Cobalt-precorrin-2 + 2 H+ in the cytosol. Sirohydrochlorin cobaltochelatase (EC 4.99.1.3), encoded by cysG [ECSP_4326].
- 4 H+ + Uroporphyrinogen III => 4 CO2 + Coproporphyrinogen III in the cytosol. Uroporphyrinogen decarboxylase (uroporphyrinogen III) (EC 4.1.1.37), encoded by hemE [ECSP_5067].
- Coproporphyrinogen III + 2 H+ + O2 => 2 CO2 + 2 H2O + Protoporphyrinogen IX in the cytosol. Coproporphyrinogen oxidase (O2 required) (EC 1.3.3.3), encoded by hemF [ECSP_3383].
- 1.5 O2 + Protoporphyrinogen IX => 3 H2O + Protoporphyrin in the cytosol. Protoporphyrinogen oxidase (aerobic) (EC 1.3.3.4), encoded by hemG [ECSP_4903].
- 3 Fumarate + Protoporphyrinogen IX => Protoporphyrin + 3 Succinate in the cytosol. Protoporphyrinogen oxidase (anaerobic) (EC 1.3.3.4), encoded by hemG [ECSP_4903].
- 2 S-Adenosyl-L-methionine + Coproporphyrinogen III => 2 CO2 + 2 5'-Deoxyadenosine + 2 L-Methionine + Protoporphyrinogen IX in the cytosol. Oxygen Independent coproporphyrinogen-III oxidase (EC 1.3.98.3, 1.3.99.22), encoded by hemN [ECSP_4920].
- ATP + L-Cysteine + L-Glutamate => ADP + Gamma-L-Glutamyl-L-cysteine + H+ + Phosphate in the cytosol. Gamma-glutamylcysteine synthetase (EC 6.3.2.2), encoded by gshA [ECSP_3635].
- ATP + Gamma-L-Glutamyl-L-cysteine + Glycine => ADP + Reduced glutathione + H+ + Phosphate in the cytosol. Glutathione synthetase (EC 6.3.2.3), encoded by gshB [ECSP_3918].